Pyridostigmine Bromide
Homo sapiens, Comparative Toxicogenomics Database, MeSH D011729

Pyridostigmine Bromide results in decreased expression of mRNA:
- BAX, BCL2, CASP3, CAT, DNMT1, GPX1, SOD2 (PMID 31175926)

Pyridostigmine Bromide results in decreased expression of protein:
- ACHE, BAX, BCL2, CASP3, CASP8 (PMID 31175926)

Pyridostigmine Bromide affects the expression of mRNA:
- CASP8, SOD1 (PMID 31175926)

Pyridostigmine Bromide results in decreased activity of protein:
- ACHE (PMID 21354413)

Pyridostigmine Bromide binds to protein:
- ALB (PMID 12029383)

Pyridostigmine Bromide results in increased activity of protein:
- CAT (PMID 31175926)

Interactions in context:
- Pyridostigmine Bromide inhibits the reaction [Soman results in decreased activity of ACHE protein] (PMID 21414391)
- SOD2 protein SNP promotes the reaction [Pyridostigmine Bromide results in decreased expression of ACHE protein] (PMID 31175926)
- SOD2 protein SNP affects the reaction [Pyridostigmine Bromide results in decreased expression of BAX mRNA] (PMID 31175926)
- SOD2 protein SNP promotes the reaction [Pyridostigmine Bromide results in decreased expression of BAX protein] (PMID 31175926)
- SOD2 protein SNP inhibits the reaction [Pyridostigmine Bromide results in decreased expression of BCL2 mRNA] (PMID 31175926)
- SOD2 protein SNP affects the reaction [Pyridostigmine Bromide results in decreased expression of CASP3 mRNA] (PMID 31175926)
- SOD2 protein SNP affects the reaction [Pyridostigmine Bromide results in decreased expression of CASP3 protein] (PMID 31175926)
- SOD2 protein SNP affects the reaction [Pyridostigmine Bromide affects the expression of CASP8 mRNA] (PMID 31175926)
- SOD2 protein SNP inhibits the reaction [Pyridostigmine Bromide results in decreased expression of CAT mRNA] (PMID 31175926)
- SOD2 protein SNP inhibits the reaction [Pyridostigmine Bromide results in decreased expression of DNMT1 mRNA] (PMID 31175926)
- SOD2 protein SNP inhibits the reaction [Pyridostigmine Bromide results in decreased expression of GPX1 mRNA] (PMID 31175926)
- SOD2 protein SNP affects the reaction [Pyridostigmine Bromide affects the expression of SOD1 mRNA] (PMID 31175926)
- SOD2 protein SNP inhibits the reaction [Pyridostigmine Bromide results in decreased expression of SOD2 mRNA] (PMID 31175926, 31175926)

Effects on cell and tissue processes:
- Pyridostigmine Bromide results in decreased cell death, in Blood, Leukocytes, Mononuclear (PMID 31175926)
- SOD2 protein SNP affects the reaction [Pyridostigmine Bromide results in decreased cell death], in Blood, Leukocytes, Mononuclear (PMID 31175926)
- Pyridostigmine Bromide affects cellular response to DNA damage stimulus, in Blood, Leukocytes, Mononuclear (PMID 31175926)
- SOD2 protein SNP affects the reaction [Pyridostigmine Bromide affects cellular response to DNA damage stimulus], in Blood, Leukocytes, Mononuclear (PMID 31175926)
- Pyridostigmine Bromide results in increased glutathione peroxidase activity, in Blood, Leukocytes, Mononuclear (PMID 31175926)
- Pyridostigmine Bromide affects protein oxidation, in Blood, Leukocytes, Mononuclear (PMID 31175926)
- SOD2 protein SNP affects the reaction [Pyridostigmine Bromide affects protein oxidation], in Blood, Leukocytes, Mononuclear (PMID 31175926)
- [Glycopyrrolate co-treated with Pyridostigmine Bromide] results in increased regulation of heart rate, in Cardiovascular System (PMID 8280339)
- Pyridostigmine Bromide results in decreased regulation of heart rate, in Heart (PMID 12860856, 15367503, 17322413)
- Pyridostigmine Bromide results in increased superoxide dismutase activity, in Blood, Leukocytes, Mononuclear (PMID 31175926)
